Dihydrotestosterone
Rattus norvegicus, Comparative Toxicogenomics Database, MeSH D013196

Dihydrotestosterone results in increased expression of mRNA:
- Cmklr1, Rarres2 (PMID 22948218)
- Adm (PMID 17113911)
- Aqp9 (PMID 17026757)
- Cyp11a1 (PMID 21273442)
- Cyp19a1 (PMID 15525594)
- Phb1 (PMID 23254195)
- Srd5a2 (PMID 22131296)

Dihydrotestosterone results in increased expression of protein:
- Phb1, Rarres2 (PMID 23254195)
- Aqp9 (PMID 17026757)
- Cyp19a1 (PMID 15525594)
- Psen1 (PMID 25461682)

Dihydrotestosterone results in decreased expression of mRNA:
- Cyp11a1, Cyp19a1, Hsd17b1, Hsd3b1, Star (PMID 22948218)

Dihydrotestosterone results in increased activity of protein:
- Ar (PMID 23834240)
- Cat (PMID 25667201)
- Ckb (PMID 17029789)
- Esr1 (PMID 11750080)

Dihydrotestosterone affects the expression of protein:
- Pdia3, Rab7a, Rps7, Sar1a (PMID 19639176)

Dihydrotestosterone results in decreased expression of protein:
- Cyp11a1, Cyp19a1 (PMID 22948218)
- Igf1r (PMID 10650946)

Dihydrotestosterone results in increased secretion of protein:
- Amh, Igf1 (PMID 25667201)

Dihydrotestosterone results in decreased activity of protein:
- Gapdh (PMID 10650946)
- Gba1 (PMID 9101438)

Dihydrotestosterone binds to protein:
- Ar (PMID 14565775)

Dihydrotestosterone results in increased expression of protein alternative form:
- Hoxb2 (PMID 17494099)

Dihydrotestosterone affects the expression of mRNA:
- Srd5a1 (PMID 22131296)

Interactions in context:
- VEGFA protein affects the reaction [Dihydrotestosterone results in increased expression of ADM mRNA] (PMID 17113911)
- AKR1C14 protein results in increased metabolism of Dihydrotestosterone (PMID 14672942, 28535922)
- [AKR1C14 protein results in increased metabolism of Dihydrotestosterone] which results in increased chemical synthesis of Androstane-3,17-diol (PMID 28535922)
- 1-hexadecyl-2-acetyl-glycero-3-phosphocholine inhibits the reaction [Dihydrotestosterone inhibits the reaction [Ovalbumin results in increased expression of AKT2 protein]] (PMID 35982617)
- Dihydrotestosterone inhibits the reaction [Ovalbumin results in increased expression of AKT2 protein] (PMID 35982617)
- Resveratrol inhibits the reaction [Dihydrotestosterone results in increased secretion of AMH protein] (PMID 25667201)
- Dihydrotestosterone promotes the reaction [Trenbolone Acetate analog results in increased expression of APP protein modified form] (PMID 25461682)
- trilostane inhibits the reaction [Dihydrotestosterone promotes the reaction [Trenbolone Acetate analog results in increased expression of APP protein modified form]] (PMID 25461682)
- 2,2',3',4,4',5-hexachlorobiphenyl analog inhibits the reaction [Dihydrotestosterone binds to AR protein] (PMID 11906248)
- 2,3,4,2',3',4'-hexachlorobiphenyl analog inhibits the reaction [Dihydrotestosterone binds to AR protein] (PMID 11906248)
- aroclor 1242 inhibits the reaction [Dihydrotestosterone binds to and results in increased activity of AR protein] (PMID 11906248)
- aroclor 1248 inhibits the reaction [Dihydrotestosterone binds to and results in increased activity of AR protein] (PMID 11906248)
- aroclor 1260 inhibits the reaction [Dihydrotestosterone binds to and results in increased activity of AR protein] (PMID 11906248)
- Chlorodiphenyl (54% Chlorine) inhibits the reaction [Dihydrotestosterone binds to and results in increased activity of AR protein] (PMID 11906248)
- Cimetidine inhibits the reaction [Dihydrotestosterone binds to AR protein] (PMID 6835285)
- Dihydrotestosterone binds to and results in increased activity of AR protein (PMID 10964759)
- Dihydrotestosterone inhibits the reaction [Metribolone binds to AR protein] (PMID 23146716)
- Dihydrotestosterone results in increased expression of and results in increased activity of AR protein (PMID 23146716)
- Hydrazines analog inhibits the reaction [Dihydrotestosterone results in increased activity of AR protein] (PMID 23834240)
- Linuron inhibits the reaction [Dihydrotestosterone binds to and results in increased activity of AR protein] (PMID 10964759)
- Polychlorinated Biphenyls analog inhibits the reaction [Dihydrotestosterone binds to AR protein] (PMID 11906248)
- Quinazolinones inhibits the reaction [Dihydrotestosterone results in increased expression of and results in increased activity of AR protein] (PMID 23146716)
- Dihydrotestosterone inhibits the reaction [Testosterone deficiency results in increased expression of BAX mRNA] (PMID 20850791)
- Dihydrotestosterone inhibits the reaction [Testosterone deficiency results in increased expression of BAX protein] (PMID 20850791)
- Dihydrotestosterone inhibits the reaction [Dehydroepiandrosterone results in increased expression of BCL2 protein] (PMID 16407456)
- Dihydrotestosterone inhibits the reaction [Dehydroepiandrosterone results in increased expression of BCL2L1 protein] (PMID 16407456)
- Dihydrotestosterone promotes the reaction [Trenbolone Acetate analog results in increased activity of CASP3 protein] (PMID 25461682)
- trilostane inhibits the reaction [Dihydrotestosterone promotes the reaction [Trenbolone Acetate analog results in increased activity of CASP3 protein]] (PMID 25461682)
- FSHB protein inhibits the reaction [Dihydrotestosterone results in decreased expression of CYP11A1 protein] (PMID 22948218)
- FSHB protein inhibits the reaction [Dihydrotestosterone results in decreased expression of CYP19A1 protein] (PMID 22948218)
- Dihydrotestosterone inhibits the reaction [FSHB protein results in increased abundance of Estradiol] (PMID 22948218)
- Dihydrotestosterone inhibits the reaction [FSHB protein results in increased abundance of Progesterone] (PMID 22948218)
- Dihydrotestosterone inhibits the reaction [FSHB protein results in increased phosphorylation of RPS6KB1 protein] (PMID 17510244)
- Dihydrotestosterone inhibits the reaction [FSHB protein results in increased phosphorylation of TSC2 protein] (PMID 17510244)
- nilutamide inhibits the reaction [Dihydrotestosterone results in decreased activity of GAPDH protein] (PMID 10650946)
- Resveratrol inhibits the reaction [Dihydrotestosterone results in increased secretion of IGF1 protein] (PMID 25667201)
- nilutamide inhibits the reaction [Dihydrotestosterone results in decreased expression of IGF1R protein] (PMID 10650946)
- 1-hexadecyl-2-acetyl-glycero-3-phosphocholine inhibits the reaction [Dihydrotestosterone inhibits the reaction [Ovalbumin results in increased expression of IL33 protein]] (PMID 35982617)
- Dihydrotestosterone inhibits the reaction [Ovalbumin results in increased expression of IL33 protein] (PMID 35982617)
- 1-hexadecyl-2-acetyl-glycero-3-phosphocholine inhibits the reaction [Dihydrotestosterone inhibits the reaction [Ovalbumin results in increased expression of IL4 protein]] (PMID 35982617)
- Dihydrotestosterone inhibits the reaction [Ovalbumin results in increased expression of IL4 protein] (PMID 35982617)
- 1-hexadecyl-2-acetyl-glycero-3-phosphocholine inhibits the reaction [Dihydrotestosterone inhibits the reaction [Ovalbumin results in increased expression of IL5 protein]] (PMID 35982617)
- Dihydrotestosterone inhibits the reaction [Ovalbumin results in increased expression of IL5 protein] (PMID 35982617)
- 1-hexadecyl-2-acetyl-glycero-3-phosphocholine inhibits the reaction [Dihydrotestosterone inhibits the reaction [Ovalbumin results in increased expression of MAP2K2 protein]] (PMID 35982617)
- Dihydrotestosterone inhibits the reaction [Ovalbumin results in increased expression of MAP2K2 protein] (PMID 35982617)
- 1-hexadecyl-2-acetyl-glycero-3-phosphocholine inhibits the reaction [Dihydrotestosterone inhibits the reaction [Ovalbumin results in increased expression of MAPK1 protein]] (PMID 35982617)
- bisphenol A inhibits the reaction [[Dihydrotestosterone co-treated with Glutamic Acid] results in increased phosphorylation of MAPK1 protein] (PMID 30707916)
- [Dihydrotestosterone co-treated with Glutamic Acid] results in increased phosphorylation of MAPK1 protein (PMID 30707916)
- Dihydrotestosterone inhibits the reaction [Ovalbumin results in increased expression of MAPK1 protein] (PMID 35982617)
- 1-hexadecyl-2-acetyl-glycero-3-phosphocholine inhibits the reaction [Dihydrotestosterone inhibits the reaction [Ovalbumin results in increased expression of MAPK14 protein]] (PMID 35982617)
- Dihydrotestosterone inhibits the reaction [Ovalbumin results in increased expression of MAPK14 protein] (PMID 35982617)
- bisphenol A inhibits the reaction [[Dihydrotestosterone co-treated with Glutamic Acid] results in increased phosphorylation of MAPK3 protein] (PMID 30707916)
- [Dihydrotestosterone co-treated with Glutamic Acid] results in increased phosphorylation of MAPK3 protein (PMID 30707916)
- [pimagedine inhibits the reaction [testosterone enanthate results in increased expression of NOS2 mRNA]] which results in increased secretion of Dihydrotestosterone (PMID 20463352)
- Dihydrotestosterone binds to and results in increased activity of NR1I2 protein (PMID 14613717)
- NR3C1 protein binds to Dihydrotestosterone (PMID 1597467)
- [2-hydroxyamino-1-methyl-6-phenylimidazo(4,5-b)pyridine co-treated with Dihydrotestosterone] affects the expression of PDIA3 protein (PMID 19639176)
- Trenbolone Acetate analog inhibits the reaction [Dihydrotestosterone results in increased expression of PSEN1 protein] (PMID 25461682)
- trilostane inhibits the reaction [Trenbolone Acetate analog inhibits the reaction [Dihydrotestosterone results in increased expression of PSEN1 protein]] (PMID 25461682)
- [2-hydroxyamino-1-methyl-6-phenylimidazo(4,5-b)pyridine co-treated with Dihydrotestosterone] affects the expression of RAB7A protein (PMID 19639176)
- RARRES2 protein promotes the reaction [Dihydrotestosterone results in decreased abundance of Estradiol] (PMID 22948218)
- RDH16 protein results in increased chemical synthesis of Dihydrotestosterone (PMID 28535922)
- [RDH16 protein results in increased metabolism of Androstane-3,17-diol] which results in increased chemical synthesis of Dihydrotestosterone (PMID 28535922)
- [2-hydroxyamino-1-methyl-6-phenylimidazo(4,5-b)pyridine co-treated with Dihydrotestosterone] affects the expression of RPS7 protein (PMID 19639176)
- [2-hydroxyamino-1-methyl-6-phenylimidazo(4,5-b)pyridine co-treated with Dihydrotestosterone] affects the expression of SAR1A protein (PMID 19639176)
- Dihydrotestosterone binds to and results in increased activity of SCGB2A1 protein (PMID 17310080)
- N-(3,5-dichlorophenyl)succinimide inhibits the reaction [Dihydrotestosterone binds to and results in increased activity of SCGB2A1 protein] (PMID 17310080)
- Atrazine inhibits the reaction [Dihydrotestosterone binds to SHBG protein] (PMID 9171990)
- DDT analog inhibits the reaction [Dihydrotestosterone binds to SHBG protein] (PMID 9171990)
- DDT inhibits the reaction [Dihydrotestosterone binds to SHBG protein] (PMID 9171990)
- delta-hexachlorocyclohexane inhibits the reaction [Dihydrotestosterone binds to SHBG protein] (PMID 9171990)
- Dichlorodiphenyl Dichloroethylene analog inhibits the reaction [Dihydrotestosterone binds to SHBG protein] (PMID 9171990)
- Dieldrin inhibits the reaction [Dihydrotestosterone binds to SHBG protein] (PMID 9171990)
- Hexachlorocyclohexane inhibits the reaction [Dihydrotestosterone binds to SHBG protein] (PMID 9171990)
- Methoxychlor inhibits the reaction [Dihydrotestosterone binds to SHBG protein] (PMID 9171990)
- o,p'-DDT inhibits the reaction [Dihydrotestosterone binds to SHBG protein] (PMID 9171990)
- Pentachlorophenol inhibits the reaction [Dihydrotestosterone binds to SHBG protein] (PMID 9171990)
- Dihydrotestosterone inhibits the reaction [Testosterone deficiency results in increased expression of SOD2 mRNA] (PMID 20850791)
- Dihydrotestosterone inhibits the reaction [Dehydroepiandrosterone results in increased phosphorylation of SRC protein] (PMID 16407456)
- SRD5A1 protein results in increased chemical synthesis of Dihydrotestosterone (PMID 28535922)
- [SRD5A1 protein results in increased metabolism of Testosterone] which results in increased chemical synthesis of Dihydrotestosterone (PMID 28535922)

Effects on cell and tissue processes:
- Dihydrotestosterone results in increased androgen biosynthetic process, in Leydig Cells, Cells, Cultured (PMID 31184881)
- [Dihydrotestosterone results in increased androgen biosynthetic process] which results in increased chemical synthesis of Androstane-3,17-diol, in Leydig Cells, Cells, Cultured (PMID 31184881)
- Flurbiprofen inhibits the reaction [Dihydrotestosterone results in increased androgen biosynthetic process], in Leydig Cells, Cells, Cultured (PMID 31184881)
- Flurbiprofen inhibits the reaction [[Dihydrotestosterone results in increased androgen biosynthetic process] which results in increased chemical synthesis of Androstane-3,17-diol], in Leydig Cells, Cells, Cultured (PMID 31184881)
- [22-hydroxycholesterol affects androgen metabolic process] which results in increased secretion of Dihydrotestosterone metabolite, in Leydig Cells (PMID 32898603)
- [8-Bromo Cyclic Adenosine Monophosphate affects androgen metabolic process] which results in increased secretion of Dihydrotestosterone metabolite, in Leydig Cells (PMID 32898603)
- [Androstenedione affects androgen metabolic process] which results in increased secretion of Dihydrotestosterone metabolite, in Leydig Cells (PMID 32898603)
- Dibutyl Phthalate inhibits the reaction [[Dihydrotestosterone affects androgen metabolic process] which results in increased abundance of Androstane-3,17-diol], in Leydig Cells, Cells, Cultured (PMID 27148549)
- Dihydrotestosterone affects androgen metabolic process, in Leydig Cells, Cells, Cultured (PMID 27148549)
- [Dihydrotestosterone affects androgen metabolic process] which results in increased abundance of Androstane-3,17-diol, in Leydig Cells, Cells, Cultured (PMID 27148549)
- [LHB protein affects androgen metabolic process] which results in increased secretion of Dihydrotestosterone metabolite, in Leydig Cells (PMID 32898603)
- [trimethyltin affects androgen metabolic process] which results in decreased secretion of Dihydrotestosterone metabolite, in Leydig Cells (PMID 32898603)
- trimethyltin inhibits the reaction [[22-hydroxycholesterol affects androgen metabolic process] which results in increased secretion of Dihydrotestosterone metabolite], in Leydig Cells (PMID 32898603)
- trimethyltin inhibits the reaction [[8-Bromo Cyclic Adenosine Monophosphate affects androgen metabolic process] which results in increased secretion of Dihydrotestosterone metabolite], in Leydig Cells (PMID 32898603)
- trimethyltin inhibits the reaction [[Androstenedione affects androgen metabolic process] which results in increased secretion of Dihydrotestosterone metabolite], in Leydig Cells (PMID 32898603)
- trimethyltin inhibits the reaction [[LHB protein affects androgen metabolic process] which results in increased secretion of Dihydrotestosterone metabolite], in Leydig Cells (PMID 32898603)
- Dihydrotestosterone inhibits the reaction [APP protein modified form results in increased apoptotic process], in Hippocampus, Neurons, Cells, Cultured (PMID 20561156)
- Dihydrotestosterone inhibits the reaction [Staurosporine results in increased apoptotic process], in Hippocampus, Neurons, Cells, Cultured (PMID 20561156)
- bisphenol A inhibits the reaction [Dihydrotestosterone promotes the reaction [Glutamic Acid results in increased calcium ion import]], in Hippocampus, Neurons, Cells, Cultured, Intracellular Space (PMID 30707916)
- Dihydrotestosterone promotes the reaction [Glutamic Acid results in increased calcium ion import], in Hippocampus, Neurons, Cells, Cultured, Intracellular Space (PMID 30707916)
- Flutamide inhibits the reaction [Dihydrotestosterone promotes the reaction [Glutamic Acid results in increased calcium ion import]], in Hippocampus, Neurons, Cells, Cultured, Intracellular Space (PMID 30707916)
- 1-hexadecyl-2-acetyl-glycero-3-phosphocholine inhibits the reaction [Dihydrotestosterone inhibits the reaction [Ovalbumin results in increased leukocyte migration involved in inflammatory response]], in Lung (PMID 35982617)
- Dihydrotestosterone inhibits the reaction [Ovalbumin results in increased leukocyte migration involved in inflammatory response], in Lung (PMID 35982617)
- bisphenol A inhibits the reaction [Dihydrotestosterone results in increased negative regulation of long-term synaptic potentiation], in Hippocampus, Neurons, Cells, Cultured (PMID 29278848)
- Dihydrotestosterone results in increased negative regulation of long-term synaptic potentiation, in Hippocampus, Neurons, Cells, Cultured (PMID 29278848)
- Flutamide inhibits the reaction [Dihydrotestosterone results in increased negative regulation of long-term synaptic potentiation], in Hippocampus, Neurons, Cells, Cultured (PMID 29278848)
- [Nandrolone Decanoate results in increased positive regulation of androgen secretion] which results in increased secretion of Dihydrotestosterone, in Serum (PMID 33984419)
- bisphenol A inhibits the reaction [Dihydrotestosterone results in increased positive regulation of dendritic spine development], in Hippocampus, Neurons, Cells, Cultured (PMID 29278848)
- Dihydrotestosterone results in increased positive regulation of dendritic spine development, in Hippocampus, Neurons, Cells, Cultured (PMID 29278848)
- Flutamide inhibits the reaction [Dihydrotestosterone results in increased positive regulation of dendritic spine development], in Hippocampus, Neurons, Cells, Cultured (PMID 29278848)
- SB 203580 inhibits the reaction [Dihydrotestosterone results in increased positive regulation of dendritic spine development], in Hippocampus, Neurons, Cells, Cultured (PMID 29278848)
- U 0126 inhibits the reaction [Dihydrotestosterone results in increased positive regulation of dendritic spine development], in Hippocampus, Neurons, Cells, Cultured (PMID 29278848)
- Dihydrotestosterone results in decreased positive regulation of glutathione peroxidase activity, in Ovary (PMID 25667201)
- Resveratrol inhibits the reaction [Dihydrotestosterone results in decreased positive regulation of glutathione peroxidase activity], in Ovary (PMID 25667201)
- Dihydrotestosterone results in increased positive regulation of superoxide dismutase activity, in Ovary (PMID 25667201)
- Resveratrol inhibits the reaction [Dihydrotestosterone results in increased positive regulation of superoxide dismutase activity], in Ovary (PMID 25667201)
- bisphenol A inhibits the reaction [Dihydrotestosterone results in increased positive regulation of synapse assembly], in Hippocampus, Neurons, Cells, Cultured (PMID 29278848)
- Dihydrotestosterone results in increased positive regulation of synapse assembly, in Hippocampus, Neurons, Cells, Cultured (PMID 29278848)
- Flutamide inhibits the reaction [Dihydrotestosterone results in increased positive regulation of synapse assembly], in Hippocampus, Neurons, Cells, Cultured (PMID 29278848)
- SB 203580 inhibits the reaction [Dihydrotestosterone results in increased positive regulation of synapse assembly], in Hippocampus, Neurons, Cells, Cultured (PMID 29278848)
- U 0126 inhibits the reaction [Dihydrotestosterone results in increased positive regulation of synapse assembly], in Hippocampus, Neurons, Cells, Cultured (PMID 29278848)
- Dihydrotestosterone affects regulation of cell size, in Anterior Horn Cells, Motor Neurons (PMID 1612565)
- [Acrylamide affects testosterone biosynthetic process] which results in decreased abundance of Dihydrotestosterone, in Serum (PMID 36598108, 37987225)
- [D-Aspartic Acid affects testosterone biosynthetic process] which affects the abundance of Dihydrotestosterone, in Epididymis (PMID 26044185)
- [Dehydroepiandrosterone affects testosterone biosynthetic process] which results in increased abundance of Dihydrotestosterone, in Serum (PMID 39332622)
- naringin inhibits the reaction [[Acrylamide affects testosterone biosynthetic process] which results in decreased abundance of Dihydrotestosterone], in Serum (PMID 36598108)
- Selenium inhibits the reaction [[Acrylamide affects testosterone biosynthetic process] which results in decreased abundance of Dihydrotestosterone], in Serum (PMID 37987225)
